5-iodo-3-((3,5-dibromo-4-hydroxyphenyl)methylene)-2-indolinone
Rattus norvegicus, Comparative Toxicogenomics Database, MeSH C489251

Interactions in context:
- 5-iodo-3-((3,5-dibromo-4-hydroxyphenyl)methylene)-2-indolinone inhibits the reaction [Tobacco Smoke Pollution results in increased expression of EDNRA mRNA] (PMID 22952915)
- 5-iodo-3-((3,5-dibromo-4-hydroxyphenyl)methylene)-2-indolinone inhibits the reaction [Tobacco Smoke Pollution results in increased expression of EDNRA protein] (PMID 22952915)
- 5-iodo-3-((3,5-dibromo-4-hydroxyphenyl)methylene)-2-indolinone inhibits the reaction [Tobacco Smoke Pollution results in increased expression of HTR2A mRNA] (PMID 22952915)
- 5-iodo-3-((3,5-dibromo-4-hydroxyphenyl)methylene)-2-indolinone inhibits the reaction [Tobacco Smoke Pollution results in increased phosphorylation of MAPK1 protein] (PMID 22952915)
- 5-iodo-3-((3,5-dibromo-4-hydroxyphenyl)methylene)-2-indolinone inhibits the reaction [Tobacco Smoke Pollution results in increased phosphorylation of MAPK3 protein] (PMID 22952915)
- 5-iodo-3-((3,5-dibromo-4-hydroxyphenyl)methylene)-2-indolinone inhibits the reaction [Smoke analog results in increased expression of MMP9 mRNA] (PMID 19299917)
